Pathway figure: Proposed biosynthetic pathway for valanimycin
Paper: PMC5534343
